cyanazine
Oryzias latipes, Comparative Toxicogenomics Database, MeSH C007168

Interactions in context:
- cyanazine inhibits the reaction [Estradiol results in increased expression of ESR1 mRNA] (PMID 34725835)

Effects on cell and tissue processes:
- cyanazine results in decreased oviposition, in Ovum (PMID 34725835)
